3-Beta-Hydroxysterol-Esters (cpd22002) in ModelSEED biochemistry

formula C20H30O2R2, charge 0; SMILES *C(=O)O[C@H]1CCC2(C)C(CCC3C4CCC(*)C4(C)CCC32)C1

Synonyms: 3beta-hydroxysteroid ester; 3beta-hydroxysteroid esters; 3beta-hydroxysterol esters; a 3-beta-hydroxysteroid ester; a 3beta-hydroxysteroid ester

MetaCyc 3-Beta-Hydroxysterol-Esters; ChEBI 13610

Formed in:
- 3-Beta-Hydroxysterols + Triacylglycerols <=> 1,2-Diacyl-sn-glycerol + 3-Beta-Hydroxysterol-Esters (rxn17482, EC 2.3.1.77)
- 3-Beta-Hydroxysterols + a triacylglycerol <=> 3-Beta-Hydroxysterol-Esters + Diacylglycerides (rxn49104)